Pathway figure: The Phenazine 2-Hydroxy-Phenazine-1-Carboxylic Acid Promotes Extracellular DNA Release and Has Broad Transcriptomic Consequences in Pseudomonas chlororaphis 30–84
Paper: The Phenazine 2-Hydroxy-Phenazine-1-Carboxylic Acid Promotes Extracellular DNA Release and Has Broad Transcriptomic Consequences in Pseudomonas chlororaphis 30–84. Dongping Wang, et al. PLoS One. 2016;11(1):e0148003. PMC4727817, F5

Caption: Chorismic acid is produced via the shikimic acid pathway and is a metabolic precursor for a number of different end products in pseudomonads, including phenazines (indicated by solid lines). The negative symbols (-) indicate competing pathways in which transcript levels for key genes are reduced in 2-OH-PCA producing strains compared to 30-84ZN ().
